Reactions and enzymes of one metabolic pathway (part 13 of 17)
- methyltetrahydroprotoberberine 14-monooxygenase (EC 1.14.14.97): (S)-cis-N-methylstylopine + [reduced NADPH-hemoprotein reductase] + O2 = protopine + [oxidized NADPH-hemoprotein reductase] + H2O
   note: natural substrates, generic, protein
   ids: KEGG R04700; BRENDA BS186710
- 4'-methoxyisoflavone 2'-hydroxylase (EC 1.14.14.89); isoflavone 2'-hydroxylase (EC 1.14.14.90): daidzein + [reduced NADPH-hemoprotein reductase] + O2 = 2'-hydroxydaidzein + [oxidized NADPH-hemoprotein reductase] + H2O
   note: natural substrates, generic, protein
   ids: KEGG R06606; BRENDA BS186719
- sterol 14alpha-demethylase (EC 1.14.14.154) [Homo sapiens CYP51A1; Mus musculus Cyp51a1; Saccharomyces cerevisiae S288C ERG11; Arabidopsis thaliana CYP51G1]: obtusifoliol + [reduced NADPH-hemoprotein reductase] + O2 = 4alpha-methyl-5alpha-ergosta-8,14,24(28)-trien-3beta-ol + formate + [oxidized NADPH-hemoprotein reductase] + H2O
   note: natural substrates, generic, protein
   ids: KEGG R05731; BRENDA BS186733
- sterol 14alpha-demethylase (EC 1.14.14.154) [Homo sapiens CYP51A1; Mus musculus Cyp51a1; Saccharomyces cerevisiae S288C ERG11; Arabidopsis thaliana CYP51G1]: lanosterol + [reduced NADPH-hemoprotein reductase] + O2 = 4,4-dimethyl-5alpha-cholesta-8,14,24-trien-3beta-ol + formate + [oxidized NADPH-hemoprotein reductase] + H2O
   note: natural substrates, generic, protein
   ids: KEGG R05640; BRENDA BS186735
- aconitate hydratase (EC 4.2.1.3) [Homo sapiens ACO1, ACO2; Mus musculus Aco1, Aco2; Saccharomyces cerevisiae S288C ACO1; Escherichia coli K-12 acnA, acnB, prpD; Arabidopsis thaliana ACO1, ACO2, ACO3; Bacillus subtilis subsp. subtilis str. 168 citB]: isocitrate = cis-aconitate + H2O
   note: natural substrates
   ids: KEGG R01900; SABIO-RK 273; BRENDA BS18708
-  (EC 1.1.1); dTDP-4-dehydrorhamnose reductase (EC 1.1.1.133) [Escherichia coli K-12 rfbD; Arabidopsis thaliana NRS/ER]: dTDP-4-dehydro-6-deoxy-D-glucose + NADPH + H+ = dTDP-L-rhamnose + NADP+
   note: two-step reaction (see R06514+R02777); natural substrates
   ids: KEGG R08935; BRENDA BS187148
- aromatic 2-oxoacid reductase (EC 1.1.1.110); hydroxyphenylpyruvate reductase (EC 1.1.1.237) [Escherichia coli K-12 hcxB]; D-lactate dehydrogenase (EC 1.1.1.28) [Escherichia coli K-12 ldhA]; glyoxylate reductase (NADP+) (EC 1.1.1.79) [Homo sapiens GRHPR; Mus musculus Grhpr; Saccharomyces cerevisiae S288C GOR1; Escherichia coli K-12 ghrA, ghrB; Arabidopsis thaliana GLYR1, GLYR2, HPR2, HPR3]; hydroxypyruvate reductase (EC 1.1.1.81) [Homo sapiens GRHPR; Mus musculus Grhpr; Saccharomyces cerevisiae S288C GOR1; Escherichia coli K-12 ghrA, ghrB; Arabidopsis thaliana HPR2, HPR3]: phenylpyruvate + NADPH = D-phenyllactate + NADP+
   note: NAD+ (see R01370); natural substrates
   ids: KEGG R01371; SABIO-RK 1573; BRENDA BS187840,BS188652
- vitamin-K-epoxide reductase (warfarin-sensitive) (EC 1.17.4.4) [Homo sapiens VKORC1, VKORC1L1; Mus musculus Vkorc1, Vkorc1l1]; vitamin-K-epoxide reductase (warfarin-insensitive) (EC 1.17.4.5): Phylloquinone + Oxidized dithiothreitol + H2O <=> Vitamin K1 epoxide + Dithiothreitol
   note: natural substrates
   ids: KEGG R03511; BRENDA BS188897
- cinnamoyl-CoA reductase (EC 1.2.1.44) [Arabidopsis thaliana CCR1, CCR2]: 5-hydroxyferuloyl-CoA + NADPH + H+ = 5-hydroxyferulic aldehyde + CoA + NADP+
   note: cinnamoyl-CoA reductase; natural substrates
   ids: KEGG R06569; SABIO-RK 6144; BRENDA BS189227
- cinnamoyl-CoA reductase (EC 1.2.1.44) [Arabidopsis thaliana CCR1, CCR2]: caffeoyl-CoA + NADPH = caffeic aldehyde + CoA + NADP+
   note: natural substrates
   ids: KEGG R01941; SABIO-RK 1994; BRENDA BS189228
- DELTA24-sterol reductase (EC 1.3.1.72) [Homo sapiens DHCR24; Mus musculus Dhcr24; Arabidopsis thaliana DIM]: zymosterol + NADPH = 5alpha-cholesta-8-en-3beta-ol + NADP+
   note: natural substrates
   ids: KEGG R07498; BRENDA BS189400
- geissoschizine dehydrogenase (EC 1.3.1.36): geissoschizine + NADP+ = 4,21-dehydrogeissoschizine + NADPH
   note: natural substrates
   ids: KEGG R03860; BRENDA BS258520
- short-chain acyl-CoA dehydrogenase (EC 1.3.8.1) [Homo sapiens ACADS, ACADSB, IVD; Mus musculus Acads, Acadsb, Ivd]; short-chain 2-methylacyl-CoA dehydrogenase (EC 1.3.8.5) [Homo sapiens ACAD8, ACADSB; Mus musculus Acad8, Acadsb]; medium-chain acyl-CoA dehydrogenase (EC 1.3.8.7) [Homo sapiens ACAD9, ACADL, ACADM; Mus musculus Acad9, Acadl, Acadm; Escherichia coli K-12 fadE]: (S)-2-methylbutanoyl-CoA + acceptor = 2-methylbut-2-enoyl-CoA + reduced acceptor
   note: natural substrates, generic
   ids: KEGG R03172; BRENDA BS258775
- D-amino-acid oxidase (EC 1.4.3.3) [Homo sapiens DAO; Mus musculus Dao]: cephalosporin C + H2O + O2 = 7-(5-oxoadipoamido)cephalosporanic acid + NH3 + H2O2
   note: natural substrates
   ids: KEGG R07400; SABIO-RK 9046; BRENDA BS259063
- 5-O-(4-coumaroyl)-D-quinate 3'-monooxygenase (EC 1.14.14.96): trans-5-O-(4-coumaroyl)shikimate + [reduced NADPH-hemoprotein reductase] + O2 = trans-5-O-caffeoylshikimate + [oxidized NADPH-hemoprotein reductase] + H2O
   note: natural substrates, generic, protein
   ids: KEGG R06582; BRENDA BS260915
-  (EC 1.14.19); acyl-CoA 6-desaturase (EC 1.14.19.3) [Homo sapiens FADS2; Mus musculus Fads2]: alpha-linolenic acid + AH2 + O2 = stearidonic acid + A + 2 H2O
   note: natural substrates, generic
   ids: KEGG R07861; BRENDA BS287979
- flavanoid 3',5'-hydroxylase (EC 1.14.14.81); flavonoid 3'-monooxygenase (EC 1.14.14.82) [Arabidopsis thaliana CYP75B1]: naringenin + [reduced NADPH-hemoprotein reductase] + O2 = eriodictyol + [oxidized NADPH-hemoprotein reductase] + H2O
   note: flavonoid 3'-hydroxylase   flavonoid 3'-monooxygenase   first step of two-step reaction (see R02443, R02442+R04902); natural substrates, generic, protein
   ids: KEGG R02442; BRENDA BS288543,BS372123
- flavanoid 3',5'-hydroxylase (EC 1.14.14.81); flavonoid 3'-monooxygenase (EC 1.14.14.82) [Arabidopsis thaliana CYP75B1]: dihydrokaempferol + [reduced NADPH-hemoprotein reductase] + O2 = dihydroquercetin + [oxidized NADPH-hemoprotein reductase] + H2O
   note: first step of two-step reaction (see R03125, R03124+R03639)   subsequently R03639, catalyzed by flavonoid 3',5'-hydroxylase (ec 1.14.13.88); natural substrates, generic, protein
   ids: KEGG R03124; BRENDA BS288544
- flavanoid 3',5'-hydroxylase (EC 1.14.14.81); flavonoid 3'-monooxygenase (EC 1.14.14.82) [Arabidopsis thaliana CYP75B1]: apigenin + [reduced NADPH-hemoprotein reductase] + O2 = luteolin + [oxidized NADPH-hemoprotein reductase] + H2O
   note: flavonoid 3'-hydroxylase; natural substrates, generic, protein
   ids: KEGG R06537; BRENDA BS288545
- flavanoid 3',5'-hydroxylase (EC 1.14.14.81); flavonoid 3'-monooxygenase (EC 1.14.14.82) [Arabidopsis thaliana CYP75B1]: kaempferol + [reduced NADPH-hemoprotein reductase] + O2 = quercetin + [oxidized NADPH-hemoprotein reductase] + H2O
   note: flavonoid 3'-hydroxylase; natural substrates, generic, protein
   ids: KEGG R06538; BRENDA BS288546
- 7-deoxyloganate 7-hydroxylase (EC 1.14.14.85): 7-deoxyloganin + [reduced NADPH-hemoprotein reductase] + O2 = loganin + [oxidized NADPH-hemoprotein reductase] + H2O
   note: natural substrates, generic, protein
   ids: KEGG R03556; BRENDA BS289300
- caffeate O-methyltransferase (EC 2.1.1.68) [Arabidopsis thaliana OMT1]; caffeoyl-CoA O-methyltransferase (EC 2.1.1.104) [Arabidopsis thaliana At1g67980, At4g26220, CCOAOMT1]: S-adenosyl-L-methionine + caffeoyl aldehyde = S-adenosyl-L-homocysteine + coniferyl aldehyde
   note: caffeic acid O-methyltranseferase; natural substrates
   ids: KEGG R06574; SABIO-RK 6149; BRENDA BS319847
- caffeoyl-CoA O-methyltransferase (EC 2.1.1.104) [Arabidopsis thaliana At1g67980, At4g26220, CCOAOMT1]; caffeate O-methyltransferase (EC 2.1.1.68) [Arabidopsis thaliana OMT1]: S-adenosyl-L-methionine + caffeoyl alcohol = S-adenosyl-L-homocysteine + 4-[(1E)-3-hydroxyprop-1-en-1-yl]-2-methoxyphenol
   note: caffeic acid O-methyltransferase; natural substrates
   ids: KEGG R06575; SABIO-RK 6150; BRENDA BS319849
- putrescine N-hydroxycinnamoyltransferase (EC 2.3.1.138); agmatine N4-coumaroyltransferase (EC 2.3.1.64) [Arabidopsis thaliana ACT]: feruloyl-CoA + agmatine = CoA + feruloyl agmatine
   note: natural substrates
   ids: KEGG R09255; BRENDA BS321161
- glucose-6-phosphate dehydrogenase [NAD(P)+] (EC 1.1.1.363) [Homo sapiens H6PD; Mus musculus H6pd]; glucose 1-dehydrogenase [NAD(P)+] (EC 1.1.1.47) [Homo sapiens H6PD; Mus musculus H6pd; Escherichia coli K-12 ygfF; Bacillus subtilis subsp. subtilis str. 168 ycdF, gdh]; glucose-6-phosphate dehydrogenase (NADP+) (EC 1.1.1.49) [Homo sapiens G6PD; Mus musculus G6pdx, G6pd2; Saccharomyces cerevisiae S288C ZWF1; Escherichia coli K-12 zwf; Arabidopsis thaliana G6PD1, G6PD2, G6PD3, G6PD5, G6PD6; Bacillus subtilis subsp. subtilis str. 168 zwf]: beta-D-glucose 6-phosphate + NADP+ = D-glucono-1,5-lactone 6-phosphate + NADPH
   note: irreversible; natural substrates
   ids: KEGG R02736; SABIO-RK 18; BRENDA BS355829,BS355830
-  (EC 2.4.1); cytokinin 7-beta-glucosyltransferase (EC 2.4.1.118): UDP-alpha-D-glucose + trans-zeatin = UDP + trans-zeatin 7-beta-D-glucoside
   note: natural substrates
   ids: KEGG R08075; SABIO-RK 13126; BRENDA BS356090
- phospholipase D (EC 3.1.4.4) [Homo sapiens ENPP2, PLD1, PLD2; Mus musculus Enpp2, Pld1, Pld2; Saccharomyces cerevisiae S288C SPO14; Arabidopsis thaliana PLDALPHA1, PLDALPHA2, PLDALPHA3, PLDALPHA4, PLDBETA1, PLDBETA2, PLDDELTA, PLDGAMMA1, PLDGAMMA2, PLDGAMMA3, PLDZETA1, PLPZETA2]: phosphatidylethanolamine + H2O = ethanolamine + phosphatidate
   note: natural substrates
   ids: KEGG R02051; BRENDA BS364671
- beta-lactamase (EC 3.5.2.6) [Homo sapiens DCLRE1A, DCLRE1B, DPEP1, MBLAC2; Mus musculus Dclre1a, Dclre1b, Dpep1, Mblac2; Escherichia coli K-12 ampC, dacA; Bacillus subtilis subsp. subtilis str. 168 penP, ybxI]: a penicillin + H2O = a penicilloic acid
   note: natural substrates
   ids: KEGG R06363; BRENDA BS36785
- sphingomyelin phosphodiesterase (EC 3.1.4.12) [Homo sapiens SMPD1, ENPP7, SMPD3, SMPD4, SMPD2; Mus musculus Smpd1, Enpp7, Smpd3, Smpd4, Smpd5, Smpd2]; phospholipase C (EC 3.1.4.3) [Homo sapiens SMPD1, PHOSPHO1, SGMS1, SGMS2; Mus musculus Smpd1, Phospho1, Sgms1, Sgms2; Arabidopsis thaliana NPC4, NPC5]: phosphatidylethanolamine + H2O = diacylglycerol + ethanolamine phosphate
   note: natural substrates
   ids: KEGG R02052; SABIO-RK 2069; BRENDA BS370656
- flavonol-3-O-glycoside glucosyltransferase (EC 2.4.1.240): UDP-glucose + kaempferol 3-O-beta-D-glucosyl-(1-2)-beta-D-glucoside = UDP + kaempferol 3-O-beta-D-glucosyl-(1-2)-beta-D-glucosyl-(1-2)-beta-D-glucoside
   note: flavonol-3-O-glycoside glucosyltransferase; natural substrates
   ids: KEGG R06805; BRENDA BS374841
- tyrosine 3-monooxygenase (EC 1.14.16.2) [Homo sapiens TH; Mus musculus Th]: L-Tyrosine + Tetrahydrobiopterin + Oxygen <=> 3,4-Dihydroxy-L-phenylalanine + 4a-Hydroxytetrahydrobiopterin
   note: natural substrates
   ids: KEGG R07212; SABIO-RK 7156; BRENDA BS377086
- anthranilate synthase (EC 4.1.3.27) [Saccharomyces cerevisiae S288C TRP2, TRP3; Escherichia coli K-12 trpE, trpGD; Arabidopsis thaliana ASB1, ASB2, ASA1, ASA2; Bacillus subtilis subsp. subtilis str. 168 pabA, trpE]: chorismate + NH4+ = anthranilate + pyruvate + H2O
   note: natural substrates
   ids: KEGG R00985; SABIO-RK 1279; BRENDA BS380574
- cinnamyl-alcohol dehydrogenase (EC 1.1.1.195) [Arabidopsis thaliana CAD1, CAD2, CAD3, CAD4, CAD5, CAD6, CAD7, CAD8, CAD9]: 5-hydroxyconiferyl aldehyde + NADPH = 5-hydroxyconiferyl alcohol + NADP+
   note: cinnamyl alcohol dehydrogenase; natural substrates
   ids: KEGG R06570; SABIO-RK 6145; BRENDA BS383957
- cinnamyl-alcohol dehydrogenase (EC 1.1.1.195) [Arabidopsis thaliana CAD1, CAD2, CAD3, CAD4, CAD5, CAD6, CAD7, CAD8, CAD9]: caffeyl aldehyde + NADPH = caffeyl alcohol + NADP+
   note: cinnamyl alcohol dehydrogenase; natural substrates
   ids: KEGG R06571; SABIO-RK 6146; BRENDA BS384401
- protochlorophyllide reductase (EC 1.3.1.33) [Arabidopsis thaliana PORA, PORB, PORC]: divinyl protochlorophyllide a + NADPH = divinyl chlorophyllide a + NADP+
   note: natural substrates
   ids: KEGG R06286; BRENDA BS386455
- abieta-7,13-dien-18-ol hydroxylase (EC 1.14.14.145): abietadienol + [reduced NADPH-hemoprotein reductase] + O2 = abietadienal + [oxidized NADPH-hemoprotein reductase] + H2O
   note: natural substrates, generic, protein
   ids: KEGG R06354; BRENDA BS387688
- anthocyanidin synthase (EC 1.14.20.4) [Arabidopsis thaliana LDOX]: leucocyanidin + 2-oxoglutarate + O2 + H+ = cyanidin + succinate + CO2 + 2 H2O
   note: Leucoanthocyanidin dioxygenase   acidification; natural substrates
   ids: KEGG R05036; BRENDA BS397692
- 9,9'-dicis-zeta-carotene desaturase (EC 1.3.5.6) [Arabidopsis thaliana ZDS1]; all-trans-zeta-carotene desaturase (EC 1.3.99.26); phytoene desaturase (neurosporene-forming) (EC 1.3.99.28); phytoene desaturase (3,4-didehydrolycopene-forming) (EC 1.3.99.30); phytoene desaturase (lycopene-forming) (EC 1.3.99.31): zeta-carotene + AH2 + O2 = neurosporene + A + H2O
   note: zeta-carotene desaturas(CrtI,Al-1,CrtQ/Zds); natural substrates, generic
   ids: KEGG R04798; BRENDA BS402980
- ditrans,polycis-polyprenyl diphosphate synthase [(2E,6E)-farnesyl diphosphate specific] (EC 2.5.1.87) [Homo sapiens DHDDS, NUS1; Mus musculus Dhdds, Nus1; Saccharomyces cerevisiae S288C RER2, SRT1, NUS1; Arabidopsis thaliana DPS]; trans,polycis-polyprenyl diphosphate synthase [(2Z,6E)-farnesyl diphosphate specific] (EC 2.5.1.88): (2E,6E)-farnesyl diphosphate + n isopentenyl diphosphate = n diphosphate + di-trans,poly-cis-polyprenyl diphosphate
   note: multistep-reaction (n = 10-55); natural substrates, generic, polymer
   ids: KEGG R05556; BRENDA BS406958,BS407552,BS436200
- no enzyme assigned; phosphonoacetaldehyde reductase (NADH) (EC 1.1.1.309); phosphonoacetaldehyde reductase (acceptor) (EC 1.1.99.B6): phosphonoacetaldehyde + NADPH + H+ = 2-hydroxyethylphosphonate + NADP+
   note: PnAA reductase; natural substrates
   ids: KEGG R08861; BRENDA BS410091
- acyl-CoA oxidase (EC 1.3.3.6) [Homo sapiens ACOX1, ACOX2, ACOX3; Mus musculus Acox1, Acox2, Acox3; Saccharomyces cerevisiae S288C POX1; Arabidopsis thaliana ACX1.2, ACX3.2, ACX1, ACX2, ACX3, ACX4, At3g06690]; short-chain acyl-CoA dehydrogenase (EC 1.3.8.1) [Homo sapiens ACADS, ACADSB, IVD; Mus musculus Acads, Acadsb, Ivd]; isovaleryl-CoA dehydrogenase (EC 1.3.8.4) [Homo sapiens IVD; Mus musculus Ivd; Arabidopsis thaliana IVD]; medium-chain acyl-CoA dehydrogenase (EC 1.3.8.7) [Homo sapiens ACAD9, ACADL, ACADM; Mus musculus Acad9, Acadl, Acadm; Escherichia coli K-12 fadE];  (EC 1.3.99): butanoyl-CoA + FAD = but-2-enoyl-CoA + FADH2
   note: natural substrates
   ids: KEGG R01175; SABIO-RK 1412; BRENDA BS414397
- demethylspheroidene O-methyltransferase (EC 2.1.1.210): S-adenosyl-L-methionine + 1-hydroxylycopene = S-adenosyl-L-homocysteine + 1-methoxylycopene
   note: hydroxyneurosporene methyltransferase(crtF); natural substrates
   ids: KEGG R07527; BRENDA BS415222
- beta-carotene 3-hydroxylase (EC 1.14.15.24) [Arabidopsis thaliana BETA-OHASE 1, BETA-OHASE 2]: 3'-hydroxyechinenone + reduced ferredoxin [iron-sulfur] cluster + H+ + O2 = 4-ketozeaxanthin + oxidized ferredoxin [iron-sulfur] cluster + H2O
   note: beta-carotene hydroxylase(crtZ); natural substrates, protein
   ids: KEGG R07569,R07570; BRENDA BS416206,BS416233
- beta-carotene 3-hydroxylase (EC 1.14.15.24) [Arabidopsis thaliana BETA-OHASE 1, BETA-OHASE 2];  (EC 1.14): alpha-carotene + 4 reduced ferredoxin [iron-sulfur] cluster + 2 H+ + 2 O2 = zeinoxanthin + 4 oxidized ferredoxin [iron-sulfur] cluster + 2 H2O
   note: beta-carotene hydroxylase(crtR-b); natural substrates, protein
   ids: KEGG R07530; BRENDA BS416546
-  (EC 1.14.13); beta-carotene 3-hydroxylase (EC 1.14.15.24) [Arabidopsis thaliana BETA-OHASE 1, BETA-OHASE 2]: echinenone + 2 reduced ferredoxin [iron-sulfur] cluster + H+ + O2 = 3'-hydroxyechinenone + 2 oxidized ferredoxin [iron-sulfur] cluster + H2O
   note: beta-carotene hydroxylase(crtR,crtZ); beta-carotene hydroxylase(crtZ); natural substrates, protein
   ids: KEGG R07561,R07562; BRENDA BS416968,BS416969
- no enzyme assigned; beta-carotene 3-hydroxylase (EC 1.14.15.24) [Arabidopsis thaliana BETA-OHASE 1, BETA-OHASE 2]: phoenicoxanthin + 4 reduced ferredoxin [iron-sulfur] cluster + 2 H+ + 2 O2 = astaxanthin + 4 oxidized ferredoxin [iron-sulfur] cluster + 2 H2O
   note: beta-carotene hydroxylase(crtZ); natural substrates, generic, protein
   ids: KEGG R07572; MetaCyc RXN-8187; BRENDA BS417476
- 2-hydroxy-1,4-benzoxazin-3-one monooxygenase (EC 1.14.14.110): 2-hydroxy-2H-1,4-benzoxazin-3(4H)-one + [reduced NADPH-hemoprotein reductase] + O2 = 2,4-dihydroxy-2H-1,4-benzoxazin-3(4H)-one + [oxidized NADPH-hemoprotein reductase] + H2O
   note: natural substrates, generic, protein
   ids: KEGG R07423; BRENDA BS422405
- pterocarpan synthase (EC 4.2.1.139): 7,2-dihydroxy-4-methoxyisoflavanol = (-)-medicarpin + H2O
   note: natural substrates
   ids: KEGG R07738; MetaCyc RXN-3602; BRENDA BS422705,BS444182
- hexokinase (EC 2.7.1.1) [Homo sapiens HKDC1, HK1, HK2, HK3, GCK; Mus musculus Hkdc1, Hk1, Hk2, Hk3, Gck; Saccharomyces cerevisiae S288C HXK1, HXK2; Arabidopsis thaliana HXK1, HXK2, HXK3, At3g20040, At1g47840, At4g37840]; glucokinase (EC 2.7.1.2) [Saccharomyces cerevisiae S288C EMI2, GLK1; Escherichia coli K-12 glk; Bacillus subtilis subsp. subtilis str. 168 glcK]: ATP + beta-D-glucose = ADP + beta-D-glucose 6-phosphate
   note: natural substrates
   ids: KEGG R01600; SABIO-RK 1748; BRENDA BS422887
- alcohol dehydrogenase (cytochrome c) (EC 1.1.2.8); 1-butanol dehydrogenase (cytochrome c) (EC 1.1.2.9): ethanol + 2 ferricytochrome c = ethanal + 2 ferrocytochrome c
   note: natural substrates, protein
   ids: KEGG R05198; BRENDA BS424803
- chlorophyllase (EC 3.1.1.14) [Arabidopsis thaliana CLH1, CLH2]: chlorophyll b + H2O = phytol + chlorophyllide b
   note: natural substrates
   ids: KEGG R09068; SABIO-RK 12704; BRENDA BS429220
- sterol 22-desaturase (EC 1.14.19.41) [Saccharomyces cerevisiae S288C ERG5; Arabidopsis thaliana CYP710A1, CYP710A2, CYP710A3, CYP710A4]: beta-Sitosterol + NADPH + H+ + Oxygen <=> Stigmasterol + NADP+ + 2 H2O
   note: natural substrates
   ids: KEGG R07489; BRENDA BS432714
- flavanoid 3',5'-hydroxylase (EC 1.14.14.81): dihydroquercetin + [reduced NADPH-hemoprotein reductase] + O2 = dihydromyricetin + [oxidized NADPH-hemoprotein reductase] + H2O
   note: flavonoid 3',5'-hydroxylase   flavonoid 3',5'-monooxygenase   second step of two-step reaction (see R03125, R03124+R03639); natural substrates, generic, protein
   ids: KEGG R03639; BRENDA BS442378
- methanol dehydrogenase (cytochrome c) (EC 1.1.2.7): ethanol + 2 oxidized cytochrome cL = acetaldehyde + 2 reduced cytochrome cL
   note: natural substrates, protein
   ids: KEGG R09127; BRENDA BS449899
- steroid 22S-hydroxylase (EC 1.14.14.178) [Arabidopsis thaliana CYP90B1]: campestanol + [reduced NADPH-hemoprotein reductase] + O2 = 6-deoxocathasterone + [oxidized NADPH-hemoprotein reductase] + H2O
   note: natural substrates, generic, protein
   ids: KEGG R07454; BRENDA BS462329
- steroid 22S-hydroxylase (EC 1.14.14.178) [Arabidopsis thaliana CYP90B1]: campesterol + [reduced NADPH-hemoprotein reductase] + O2 = (22S)-22-hydroxycampesterol + [oxidized NADPH-hemoprotein reductase] + H2O
   note: natural substrates, generic, protein
   ids: KEGG R07445; BRENDA BS462331
- brassinolide synthase (EC 1.14.14.180) [Arabidopsis thaliana CYP85A2]: castasterone + O2 + [reduced NADPH-hemoprotein reductase] = brassinolide + 2 H2O + [oxidized NADPH-hemoprotein reductase]
   note: natural substrates, generic, protein
   ids: KEGG R07471; BRENDA BS462335
- 12-oxophytodienoate reductase (EC 1.3.1.42) [Arabidopsis thaliana OPR1, OPR2, OPR3]: 8-[(1S,2S)-3-Oxo-2-{(Z)-pent-2-enyl}cyclopentyl]octanoate + NADP+ <=> 12-OPDA + NADPH + H+
   note: natural substrates
   ids: KEGG R03401; MetaCyc 12-OXOPHYTODIENOATE-REDUCTASE-RXN
-  (EC SPONTANEOUS): 1,6,6-Trimethyl-2,7-dioxabicyclo[3.2.2]nonan-3-one <=> 4,5-Dihydro-5,5-dimethyl-4-(3-oxobutyl)furan-2(3H)-one
   note: spontaneous (following R02995); natural substrates
   ids: KEGG R04578; MetaCyc C04718-C060066-AUTOTRANSFORMATION-RXN
- dihydroxy-acid dehydratase (EC 4.2.1.9) [Saccharomyces cerevisiae S288C ILV3; Escherichia coli K-12 ilvD; Arabidopsis thaliana DHAD; Bacillus subtilis subsp. subtilis str. 168 ilvD]: (R)-2,3-Dihydroxy-3-methylbutanoate <=> 3-Methyl-2-oxobutanoic acid + H2O
   note: natural substrates
   ids: KEGG R04441; MetaCyc DIHYDROXYISOVALDEHYDRAT-RXN
-  (EC 2.1.1); demethylspheroidene O-methyltransferase (EC 2.1.1.210): Chloroxanthin + S-Adenosyl-L-methionine <=> 3,4-Dihydrospheroidene + S-Adenosyl-L-homocysteine
   note: crtF; natural substrates
   ids: KEGG R07533; MetaCyc RXN-10668
-  (EC 6.2.1): ATP + 8-[(1S,2S)-3-Oxo-2-{(Z)-pent-2-enyl}cyclopentyl]octanoate + CoA <=> AMP + Diphosphate + OPC8-CoA
   note: natural substrates
   ids: KEGG R07887; MetaCyc RXN-10695
- acetyl-CoA C-acyltransferase (EC 2.3.1.16) [Homo sapiens HADHB, SCP2, ACAA1, ACAA2; Mus musculus Hadhb, Scp2, Acaa1a, Acaa1b, Acaa2; Saccharomyces cerevisiae S288C POT1; Escherichia coli K-12 fadA, fadI; Arabidopsis thaliana KAT1, PED1, KAT5; Bacillus subtilis subsp. subtilis str. 168 fadA]: OPC6-CoA + Acetyl-CoA <=> CoA + 3-Oxo-OPC8-CoA
   note: natural substrates
   ids: KEGG R07891; MetaCyc RXN-10699
- acetyl-CoA C-acyltransferase (EC 2.3.1.16) [Homo sapiens HADHB, SCP2, ACAA1, ACAA2; Mus musculus Hadhb, Scp2, Acaa1a, Acaa1b, Acaa2; Saccharomyces cerevisiae S288C POT1; Escherichia coli K-12 fadA, fadI; Arabidopsis thaliana KAT1, PED1, KAT5; Bacillus subtilis subsp. subtilis str. 168 fadA]: OPC4-CoA + Acetyl-CoA <=> CoA + 3-Oxo-OPC6-CoA
   note: natural substrates
   ids: KEGG R07895; MetaCyc RXN-10700
- acetyl-CoA C-acyltransferase (EC 2.3.1.16) [Homo sapiens HADHB, SCP2, ACAA1, ACAA2; Mus musculus Hadhb, Scp2, Acaa1a, Acaa1b, Acaa2; Saccharomyces cerevisiae S288C POT1; Escherichia coli K-12 fadA, fadI; Arabidopsis thaliana KAT1, PED1, KAT5; Bacillus subtilis subsp. subtilis str. 168 fadA]: (+)-7-Isojasmonic acid CoA + Acetyl-CoA <=> CoA + 3-Oxo-OPC4-CoA
   note: natural substrates
   ids: KEGG R07899; MetaCyc RXN-10701
- acyl-CoA hydrolase (EC 3.1.2.20) [Saccharomyces cerevisiae S288C ATF1; Escherichia coli K-12 tesB, yigI; Arabidopsis thaliana CNTE1, ACH2];  (EC 3.2.1): (+)-7-Isojasmonic acid CoA + H2O <=> CoA + (+)-7-Isojasmonic acid
   note: natural substrates
   ids: KEGG R07902; MetaCyc RXN-10708
- phosphinothricin acetyltransferase (EC 2.3.1.183) [Bacillus subtilis subsp. subtilis str. 168 ywnH]: Demethylphosphinothricin + Acetyl-CoA <=> N-Acetyldemethylphosphinothricin + CoA
   note: phosphinothricin acetyltransferase; natural substrates
   ids: KEGG R08871; MetaCyc RXN-10837
-  (EC 3.1.1); no enzyme assigned: N-Acetylbialaphos + H2O <=> Bialaphos + Acetate
   note: deacetylase; natural substrates, generic
   ids: KEGG R08876; MetaCyc RXN-10840
- no enzyme assigned: N1-Amidinostreptamine 6-phosphate + L-Arginine <=> Streptidine 6-phosphate + L-Ornithine
   note: StrB1/2; natural substrates
   ids: KEGG R05547; MetaCyc RXN-11099
- no enzyme assigned;  (EC 2.3.1.M34): 3 p-Coumaroyl-CoA + Spermidine <=> N1,N5,N10-Tricoumaroyl spermidine + 3 CoA
   note: multi-step reaction; natural substrates, multi-step reaction
   ids: KEGG R08983; MetaCyc RXN-11257
- no enzyme assigned: Anhydroglycinol <=> Coumestrol
   note: unclear reaction; No enzyme has been characterized. The naure of the oxidation reaction is unknown.; natural substrates
   ids: KEGG R07726; MetaCyc RXN-11643
- no enzyme assigned; carotenoid 1,2-hydratase (EC 4.2.1.131): Anhydrorhodovibrin + H2O <=> Rhodovibrin
   note: hydroxyneurosporene dehydrogenase(crtC); natural substrates
   ids: KEGG R07522; MetaCyc RXN-11649
-  (EC 2.1.1); demethylspheroidene O-methyltransferase (EC 2.1.1.210): Hydroxyspirilloxanthin + S-Adenosyl-L-methionine <=> Spirilloxanthin + S-Adenosyl-L-homocysteine
   note: hydroxyneurosporene methyltransferase(crtF); natural substrates
   ids: KEGG R07524; MetaCyc RXN-11651
-  (EC 6.2.1): Citronellate + CoA + ATP <=> Citronellyl-CoA + AMP + Diphosphate
   note: natural substrates
   ids: KEGG R08088; MetaCyc RXN-11914
-  (EC 4.2.1); no enzyme assigned: UWM6 <=> 2,3-Dehydro-UWM6 + H2O
   note: natural substrates
   ids: KEGG R09342; MetaCyc RXN-11981
- no enzyme assigned; succinate-CoA ligase (GDP-forming) (EC 6.2.1.4) [Homo sapiens SUCLG1, SUCLG2; Mus musculus Suclg1, Suclg2]: ITP + Succinate + CoA <=> IDP + Orthophosphate + Succinyl-CoA
   note: natural substrates
   ids: KEGG R00727; MetaCyc RXN-12511
-  (EC 2.1.1): 1-(3,4-Dihydroxyphenyl)-5-hydroxy-3-decanone + S-Adenosyl-L-methionine <=> [6]-Gingerol + S-Adenosyl-L-homocysteine
   note: O-methyltransferase (OMT); natural substrates
   ids: KEGG R08804; MetaCyc RXN-12527
-  (EC 2.4.1); no enzyme assigned: L-Oleandrosyl-oleandolide + dTDP-D-desosamine <=> Oleandomycin + dTDP
   note: desosaminyltransferase,OleGI; natural substrates
   ids: KEGG R06457; MetaCyc RXN-12803
- no enzyme assigned;  (EC 2.4.1): Oleandolide + dTDP-L-olivose <=> L-Olivosyl-oleandolide + dTDP
   note: glycosyltransferase,OleGII; natural substrates
   ids: KEGG R06455; MetaCyc RXN-12804
-  (EC 5.1.3): dTDP-4-oxo-2,6-dideoxy-D-glucose <=> dTDP-4-oxo-2,6-dideoxy-L-mannose
   note: natural substrates
   ids: KEGG R08597; MetaCyc RXN-12928
- no enzyme assigned;  (EC 1.1.1): dTDP-4-oxo-2,6-dideoxy-L-mannose + NADPH + H+ <=> dTDP-L-olivose + NADP+
   note: 4-oxoreductase,AveB4 OleU; natural substrates
   ids: KEGG R06434; MetaCyc RXN-12929
-  (EC 1.1.1): dTDP-3-methyl-4-oxo-2,6-dideoxy-L-allose + NADPH + H+ <=> dTDP-L-mycarose + NADP+
   note: 4-oxoreductase,EryB4 TylC4; natural substrates
   ids: KEGG R06436; MetaCyc RXN-12935
-  (EC 3.1.3); monoterpenyl-diphosphatase (EC 3.1.7.3): (+)-Bornyl diphosphate + H2O <=> (+)-Borneol + Diphosphate
   note: natural substrates
   ids: KEGG R08529; MetaCyc RXN-13046
- methylxanthine N3-demethylase (EC 1.14.13.179): Theophylline + NADPH + H+ + Oxygen <=> 1-Methylxanthine + NADP+ + Formaldehyde + H2O
   note: natural substrates
   ids: KEGG R07976; MetaCyc RXN-13110
- methylxanthine N1-demethylase (EC 1.14.13.178): 1-Methylxanthine + NADPH + H+ + Oxygen <=> Xanthine + NADP+ + Formaldehyde + H2O
   note: natural substrates
   ids: KEGG R07970; MetaCyc RXN-13111
- 1,8-cineole 2-endo-monooxygenase (EC 1.14.14.133): 1,8-Cineole + Reduced flavodoxin + Oxygen <=> 6-endo-Hydroxycineole + Oxidized flavodoxin + H2O
   note: natural substrates, generic
   ids: KEGG R08784; MetaCyc RXN-13136
-  (EC 5.1.3): Neomycin C <=> Neomycin B
   note: radical SAM enzyme, epimerization at C-5'''; natural substrates
   ids: KEGG R08904; MetaCyc RXN-13205
- no enzyme assigned;  (EC 5.1.3): Butirosin B <=> Butirosin A
   note: two-step epimerization by BtrE+BtrF; natural substrates
   ids: KEGG R08911; MetaCyc RXN-13219
-  (EC 2.4.1): Premithramycinone + dTDP-D-olivose <=> Premithramycin A1 + dTDP
   note: glycosyltransferase, mtmGIV mtmTI mtmTII; natural substrates
   ids: KEGG R06716; MetaCyc RXN-13375
-  (EC 2.4.1): Premithramycin A1 + dTDP-D-oliose <=> Premithramycin A2' + dTDP
   note: glycosyltransferase, mtmGIII; natural substrates
   ids: KEGG R06717; MetaCyc RXN-13376
-  (EC 2.4.1); no enzyme assigned: Premithramycin A2' + dTDP-D-mycarose <=> Premithramycin A3' + dTDP
   note: glycosyltransferase, mtmGIV and D-mycarose 3-C-methyltransferase; natural substrates
   ids: KEGG R06718; MetaCyc RXN-13377
- no enzyme assigned;  (EC 2.1.1): Premithramycin A3' + S-Adenosyl-L-methionine <=> Premithramycin A3 + S-Adenosyl-L-homocysteine
   note: C-methyltransferase, mtmMII; natural substrates
   ids: KEGG R06719; MetaCyc RXN-13378; SABIO-RK 6294
-  (EC 2.4.1): Premithramycin A3 + dTDP-D-olivose <=> 3A-Deolivosylpremithramycin B + dTDP
   note: natural substrates
   ids: KEGG R09351; MetaCyc RXN-13380
-  (EC 2.4.1): 3A-Deolivosylpremithramycin B + dTDP-D-olivose <=> Premithramycin B + dTDP
   note: natural substrates
   ids: KEGG R09352; MetaCyc RXN-13381
- no enzyme assigned;  (EC 4.2.1.M17);  (EC 4.2.1.M19): 13(S)-HPOT <=> 12-Oxo-9(Z)-dodecenoic acid + 3-Hexenal
   note: natural substrates
   ids: KEGG R07870; MetaCyc RXN-1345
- no enzyme assigned;  (EC 5.3.3): 12-Oxo-9(Z)-dodecenoic acid <=> Traumatin
   note: natural substrates
   ids: KEGG R07872; MetaCyc RXN-1349
-  (EC 3.5.1); no enzyme assigned: N-Formyldemecolcine + H2O <=> Demecolcine + Formate
   note: natural substrates
   ids: KEGG R08451; MetaCyc RXN-13557
- no enzyme assigned;  (EC 2.4.1): Erythromycin C + dTDP-L-megosamine <=> Megalomicin A + dTDP
   note: TDP-megosamine glycosyltransferase,MegD1; natural substrates
   ids: KEGG R06506; MetaCyc RXN-13661
- 4alpha-methylsterol monooxygenase (EC 1.14.18.9) [Homo sapiens MSMO1; Mus musculus Msmo1; Arabidopsis thaliana SMO1-1, SMO1-2, SMO1-3, SMO2-1, SMO2-2]: 14-Demethyllanosterol + 6 Ferrocytochrome b5 + 3 Oxygen + 6 H+ <=> 4alpha-Methylzymosterol-4-carboxylate + 6 Ferricytochrome b5 + 4 H2O
   note: natural substrates, protein
   ids: KEGG R07509; MetaCyc RXN-13712
- (S)-tetrahydroprotoberberine N-methyltransferase (EC 2.1.1.122): S-Adenosyl-L-methionine + (S)-Canadine <=> S-Adenosyl-L-homocysteine + (S)-N-Methylcanadine
   note: natural substrates
   ids: KEGG R08789; MetaCyc RXN-13806
- ketol-acid reductoisomerase (NADP+) (EC 1.1.1.86) [Saccharomyces cerevisiae S288C ILV5; Escherichia coli K-12 ilvC; Arabidopsis thaliana At3g58610; Bacillus subtilis subsp. subtilis str. 168 ilvC]; 2-acetolactate mutase (EC 5.4.99.3): (S)-2-Aceto-2-hydroxybutanoate <=> (R)-3-Hydroxy-3-methyl-2-oxopentanoate
   note: natural substrates
   ids: KEGG R05069; MetaCyc RXN-14106
-  (EC 2.4.1): Kaempferol-3-O-galactoside + UDP-glucose <=> Kaempferol 3-O-beta-D-glucosylgalactoside + UDP
   note: flavonol 3-O-galactoside-2''-O-glucosyltransferase; natural substrates
   ids: KEGG R08128; MetaCyc RXN-14108
-  (EC SPONTANEOUS): Hydroxymethylbilane <=> Uroporphyrinogen I + H2O
   note: spontaneous; In the absence of |FRAME: EC-4.2.1.75 "EC 4.2.1.75, uroporphyrinogen-III synthase"|, |FRAME: HYDROXYMETHYLBILANE| cyclizes spontaneously to form |FRAME: CPD-11444|.; natural substrates
   ids: KEGG R03166; MetaCyc RXN-14396
- leucoanthocyanidin reductase (EC 1.17.1.3): cis-3,4-Leucopelargonidin + NADPH + H+ <=> Afzelechin + NADP+ + H2O
   note: leucoanthocyanidin reductase   possibly intermediate (quinone methide); natural substrates
   ids: KEGG R06615; MetaCyc RXN-1481
-  (EC 2.4.1): epsilon-Rhodomycinone + dTDP-beta-L-daunosamine <=> Rhodomycin D + dTDP
   note: glycosyltransferase, dnrS+ dnrQ; natural substrates
   ids: KEGG R06684; MetaCyc RXN-14825
-  (EC 4.1.1); no enzyme assigned: 10-Carboxy-13-deoxycarminomycin <=> 13-Deoxycarminomycin + CO2
   note: 10-carbomethoxy-13-deoxycarminomycin esterase, dnrP; natural substrates
   ids: KEGG R06686; MetaCyc RXN-14827
-  (EC 1.13.12): 12-Deoxyaklanonic acid + Oxygen <=> Aklanonate + H2O
   note: monooxygenase, aknX, dnr/dauG; natural substrates
   ids: KEGG R06679; MetaCyc RXN-14854
- no enzyme assigned;  (EC 3.1.1): Rhodomycin D + H2O <=> 10-Carboxy-13-deoxycarminomycin + Methanol
   note: 10-carbomethoxy-13-deoxycarminomycin esterase, dnrP; natural substrates
   ids: KEGG R06685; MetaCyc RXN-14856
-  (EC 2.3.1); no enzyme assigned: 5 Methylmalonyl-CoA + 2 Malonyl-CoA + (2S)-Ethylmalonyl-CoA + 7 NADPH + 7 H+ <=> 8 CoA + Tylactone + 8 CO2 + 3 H2O + 7 NADP+
   note: tylactone synthase,TylG1-5; natural substrates
   ids: KEGG R06448; MetaCyc RXN-15064
- no enzyme assigned;  (EC 1.1.1): dTDP-L-4-oxovancosamine + NADPH + H+ <=> dTDP-L-epivancosamine + NADP+
   note: reductase,EvaE; natural substrates
   ids: KEGG R06629; MetaCyc RXN-15225
-  (EC 5.1.3): dTDP-3-amino-2,3,6-trideoxy-C-methyl-D-erythro-hexopyranos-4-ulose <=> dTDP-L-4-oxovancosamine
   note: epimerase,EvaD; natural substrates
   ids: KEGG R06628; MetaCyc RXN-15226
- no enzyme assigned;  (EC 2.1.1): dTDP-3-amino-2,3,6-trideoxy-4-keto-D-glucose + S-Adenosyl-L-methionine <=> dTDP-3-amino-2,3,6-trideoxy-C-methyl-D-erythro-hexopyranos-4-ulose + S-Adenosyl-L-homocysteine
   note: C-methyl transferase,EvaC; natural substrates
   ids: KEGG R06627; MetaCyc RXN-15227
-  (EC 2.6.1): dTDP-3,4-dioxo-2,6-dideoxy-D-glucose + L-Glutamate <=> dTDP-3-amino-2,3,6-trideoxy-4-keto-D-glucose + 2-Oxoglutarate
   note: This transformation, believed to be catalyzed by the products of the evaB and evaC genes, has not been characterized yet |CITS: [20866105]|.; natural substrates
   ids: KEGG R06631; MetaCyc RXN-15233
- no enzyme assigned: dTDP-3,4-dioxo-2,6-dideoxy-D-glucose <=> Maltol + dTDP
   note: natural substrates
   ids: KEGG R06443; MetaCyc RXN-15234
- no enzyme assigned: 9beta-Pimara-7,15-dien-19-oate <=> 3beta-Hydroxy-9beta-pimara-7,15-diene-19,6beta-olide
   note: enzyme not yet characterized   unclear reaction; natural substrates
   ids: KEGG R09118; MetaCyc RXN-15399
-  (EC 2.1.1): S-Adenosyl-L-methionine + Tetracenomycin B3 <=> S-Adenosyl-L-homocysteine + Tetracenomycin B2
   note: natural substrates
   ids: KEGG R06713; MetaCyc RXN-15408
-  (EC 2.1.1): Tetracenomycin E + S-Adenosyl-L-methionine <=> Tetracenomycin A2 + S-Adenosyl-L-homocysteine
   note: O-methyltransferase, tcmP; natural substrates
   ids: KEGG R06703; MetaCyc RXN-15436
- carotenoid chi-ring synthase (EC 1.3.99.40): Thiothece-474 + 2 Acceptor <=> Okenone + 2 Reduced acceptor
   note: The complete reaction equation has not been determined.; natural substrates, generic
   ids: KEGG R07849; MetaCyc RXN-16058
-  (EC 1.23.1);  (EC 1.3.1);  (EC 1.1.1): Medicarpin + NADPH + H+ <=> (-)-Vestitol + NADP+
   note: pterocarpan reductase   possibly intermediate (quinone methide); natural substrates
   ids: KEGG R07739; MetaCyc RXN-16255,RXN-8936
-  (EC SPONTANEOUS): 2 D-Urobilinogen + Oxygen <=> 2 D-Urobilin + 2 H2O
   note: non-enzymatic; natural substrates
   ids: KEGG R00070; MetaCyc RXN-16676
-  (EC 1.14.11); gibberellin 2beta-dioxygenase (EC 1.14.11.13) [Arabidopsis thaliana GA2OX1, GA2OX2, GA2OX3, GA2OX4, GA2OX6, GA2OX7, GA2OX8]: Gibberellin A9 + 2-Oxoglutarate + Oxygen <=> Gibberellin A51 + Succinate + CO2
   note: GA 2-oxidase(2-oxoglutarate dependent dioxygenase),GA2ox; natural substrates
   ids: KEGG R06337; MetaCyc RXN-171
-  (EC 2.5.1);  (EC 2.5.1.bl): Bacteriochlorophyllide c + trans,trans-Farnesyl diphosphate <=> Bacteriochlorophyll c + Diphosphate
   note: bacteriochlorophyll synthase; natural substrates
   ids: KEGG R09064; MetaCyc RXN-17452
- 5a,11a-dehydrotetracycline reductase (EC 1.3.98.4): Oxytetracycline + Coenzyme F420 <=> 5a,11a-Dehydrooxytetracycline + Reduced coenzyme F420
   note: natural substrates, generic, protein
   ids: KEGG R09192; MetaCyc RXN-17975
-  (EC 2.1.1);  (EC 2.1.1.M31): S-Adenosyl-L-methionine + Pretetramid <=> S-Adenosyl-L-homocysteine + 6-Methylpretetramide
   note: natural substrates
   ids: KEGG R09189; MetaCyc RXN-17982
-  (EC 1.14.14): Dihydrokalafungin dihydroquinone form + Reduced FMN + Oxygen <=> DHKred-OH + FMN + H2O
   note: ActVI-ORF1 catalyzes the reduction of |FRAME: CPD1A0-6104| at C-3 via two active amino acids, Glu141 and His129, and NAD(P)H to yield a secondary alcohol |CITS: [7929165]||CITS: [10091691]||CITS: [10805574]||CITS: [15498668]|. It was also discovered that the likely substrate for ActVI-ORF1 is the β-keto acid form of the bicyclic intermediate, thus indicating that the ACP is released prior to this reaction |CITS: [15645472]|.; natural substrates
   ids: KEGG R09313; MetaCyc RXN-18115
- no enzyme assigned;  (EC 4.3.3): Tyramine + 3,4-Dihydroxybenzaldehyde <=> Norcraugsodine + H2O
   note: multi-step reaction; natural substrates, multi-step reaction
   ids: KEGG R08436; MetaCyc RXN-18120
-  (EC 2.1.1): Norgalanthamine + S-Adenosyl-L-methionine <=> Galanthamine + S-Adenosyl-L-homocysteine
   note: natural substrates
   ids: KEGG R08441; MetaCyc RXN-18125
- N-hydroxythioamide S-beta-glucosyltransferase (EC 2.4.1.195) [Arabidopsis thaliana UGT74B1]: p-Hydroxyphenylacetothiohydroximate + UDP-glucose <=> p-Hydroxybenzyldesulphoglucosinolate + UDP
   note: natural substrates
   ids: KEGG R08661; MetaCyc RXN-18761
- carotenoid 1,2-hydratase (EC 4.2.1.131): Chlorobactene + H2O <=> Hydroxychlorobactene
   note: hydroxyneurosporene dehydrogenase(crtC); natural substrates
   ids: KEGG R07543; MetaCyc RXN-19138
-  (EC 4.4.1); cysteine-S-conjugate beta-lyase (EC 4.4.1.13) [Homo sapiens KYAT1, KYAT3; Mus musculus Kyat1, Kyat3; Saccharomyces cerevisiae S288C IRC7, STR3; Escherichia coli K-12 malY, metC; Arabidopsis thaliana At3g57050; Bacillus subtilis subsp. subtilis str. 168 patB, metC]: S-(Indolylmethylthiohydroximoyl)-L-cysteine + H2O <=> Indolylmethylthiohydroximate + Pyruvate + Ammonia
   note: natural substrates
   ids: KEGG R08170; MetaCyc RXN-19586

Pathway: Biosynthesis of secondary metabolites (KEGG pathway; reactions matched in BKMS-react)